Relations of Homo sapiens AASDHPPT in KEGG, through Pathway Commons
The pairs below are inferred automatically from reactions and complexes. Any citations are for those, not for the pair itself.

AASDHPPT catalyses a step that follows the step catalysed by AANAT [PMID 8661026, 11286508, 12815048]; ACAA1; ACAA2; ACAT1; ACOT12 [PMID 11286508, 11696000, 12815048, 15638818, 16423998, 16934754 and 9 more]; ACOT2; ACOT4; ACSL4; ACSM5; ACSS2; AKR1B10; ALAS1; ALAS2; ALDH6A1; ASAH1; AWAT2 [PMID 11286508, 12815048, 15220349, 15671038, 16106050, 24799687 and 1 more]; BAAT [PMID 2037576, 8034703, 10884298, 11286508, 12663868, 12815048 and 1 more]; CERS1 [PMID 11286508, 12815048, 16100120, 16793762, 18165233, 20502986 and 7 more]; CES5A; CHAT [PMID 1339386, 11286508, 12815048]; CPT1A [PMID 9344464, 9691089, 11286508, 11356169, 11790793, 12815048 and 3 more]; CPT1B [PMID 9344464, 9691089, 11286508, 11356169, 11790793, 12815048 and 3 more]; CPT1C; CPT2; DLAT.
AASDHPPT catalyses a step that follows the step catalysed by DLD; DLST; ELOVL6 [PMID 11286508, 12815048, 19505953, 20937905, 21959040]; GCAT; GNPAT [PMID 8186247, 10553003, 11286508, 12815048]; GNPNAT1 [PMID 11286508, 12815048, 18675810]; GPAT3 [PMID 9212163, 9461603, 11286508, 12815048, 15367102, 16495223 and 7 more]; HGSNAT; HIBCH; JMJD7-PLA2G4B; LPCAT2 [PMID 11286508, 12815048, 16243729, 16704971, 16864775, 17182612 and 3 more]; LPCAT3 [PMID 11286508, 12815048, 16243729, 16704971, 16864775, 17182612 and 6 more]; LPCAT4 [PMID 9212163, 9461603, 11286508, 12815048, 15367102, 15485873 and 16 more]; LPGAT1 [PMID 11286508, 12815048, 15485873, 16243729, 16704971, 16864775 and 1 more]; MBOAT1 [PMID 11286508, 12815048, 18195019, 18287005, 18458083, 18772128 and 2 more]; MBOAT7 [PMID 11286508, 12815048, 18094042, 18772128]; NAGS; NAT1 [PMID 9024171, 11286508, 12815048, 19842618]; NAT2 [PMID 9024171, 11286508, 12815048, 19842618]; OGDH; OGDHL; PAFAH2; PDHB; PIGW [PMID 11286508, 12815048, 14517336]; PLA2G10.
AASDHPPT catalyses a step that follows the step catalysed by PLA2G12A; PLA2G12B; PLA2G1B; PLA2G2A; PLA2G2C; PLA2G2D; PLA2G2E; PLA2G2F; PLA2G3; PLA2G4A; PLA2G4B; PLA2G4E; PLA2G5; PLA2G6; PLB1; PPT1; SAT2; SCP2; SLC27A5; SOAT1 [PMID 8049197, 8407899, 9756920, 10438503, 11286508, 11584272 and 3 more]; SPTLC1 [PMID 9363775, 10722674, 11286508, 12815048, 17023427, 17331073 and 9 more]; SUCLA2; SUCLG1; SUCLG2; TAFAZZIN.
AASDHPPT catalyses a step that precedes the step catalysed by ELOVL2; ELOVL6; GAL3ST1; LIPT2; OXSM.